Protein kinase C complex

Organism: Homo sapiens

Reactions it takes part in
Ca++ + Diacylglycerol (DG or DAG) + Protein kinase C complex => Protein kinase C complex

Regulation
Protein kinase C complex activates (+) Protein kinase C complex
Protein kinase C complex activates (+) NFKBIA, NFKB1, RELA complex
Protein kinase C complex activates (+) Nuclear factor NF-kappa-B p105 subunit with GDP and P
DG activates (+) Protein kinase C complex
Voltage-dependent L-type calcium channel activates (+) Protein kinase C complex
Protein kinase C complex activates (+) Voltage-depenent L-type calcium channel
Protein kinase C complex activates (+) RAF proto-oncogene serine/threonine-protein kinases
Phosphatidylinositol-4,5-bisphosphate  activates (+) Protein kinase C complex
1,2-diacylglycerol activates (+) Protein kinase C complex
Protein kinase C complex activates (+) ETS domain-containing protein Elk_1
Protein kinase C complex activates (+) [RAF proto-oncogene serine/threonine-protein kinase:Phosphate]
diacylglycerol activates (+) [Protein kinase C complex:Calcium]
Diacylglycerol activates (+) [Protein kinase C complex:Calcium]
[Protein kinase C complex:Calcium] activates (+) NFKB1,NFKBIA,RELA,Ub Complex with Phosphate
Diacylglycerol activates (+) Protein kinase C complex
Calcium activates (+) Protein kinase C complex
Protein kinase C complex activates (+) ETS domain-containing protein Elk-1

Subunits
Protein kinase C alpha type (PRKCA, UniProt P17252), EC 2.7.11.13. Calcium-activated, phospholipid- and diacylglycerol (DAG)-dependent serine/threonine-protein kinase that is involved in positive and negative regulation of cell proliferation, apoptosis, differentiation, migration and adhesion, tumorigenesis, cardiac hypertrophy, angiogenesis, platelet function and inflammation, by directly phosphorylating targets such as RAF1, BCL2, CSPG4, TNNT2/CTNT, or activating signaling cascade involving MAPK1/3 (ERK1/2) and RAP1GAP. Involved in cell proliferation and cell growth arrest by positive and negative regulation of the cell cycle. Can promote cell growth by phosphorylating and activating RAF1, which mediates the activation of the MAPK/ERK signaling cascade, and/or by up-regulating CDKN1A, which facilitates active cyclin-dependent kinase (CDK) complex formation in glioma cells. In intestinal cells stimulated by the phorbol ester PMA, can trigger a cell cycle arrest program which is associated with the accumulation of the hyper-phosphorylated growth-suppressive form of RB1 and induction of the CDK inhibitors CDKN1A and CDKN1B. Exhibits anti-apoptotic function in glioma cells and protects them from apoptosis by suppressing the p53/TP53-mediated activation of IGFBP3, and in leukemia cells mediates anti-apoptotic action by phosphorylating BCL2. During macrophage differentiation induced by macrophage colony-stimulating factor (CSF1), is translocated to the nucleus and is associated with macrophage development. After wounding, translocates from focal contacts to lamellipodia and participates in the modulation of desmosomal adhesion. Plays a role in cell motility by phosphorylating CSPG4, which induces association of CSPG4 with extensive lamellipodia at the cell periphery and polarization of the cell accompanied by increases in cell motility. During chemokine-induced CD4(+) T cell migration, phosphorylates CDC42-guanine exchange factor DOCK8 resulting in its dissociation from LRCH1 and the activation of GTPase CDC42 (PubMed:28028151). Is highly expressed in a number of cancer cells where it can act as a tumor promoter and is implicated in malignant phenotypes of several tumors such as gliomas and breast cancers. Negatively regulates myocardial contractility and positively regulates angiogenesis, platelet aggregation and thrombus formation in arteries. Mediates hypertrophic growth of neonatal cardiomyocytes, in part through a MAPK1/3 (ERK1/2)-dependent signaling pathway, and upon PMA treatment, is required to induce cardiomyocyte hypertrophy up to heart failure and death, by increasing protein synthesis, protein-DNA ratio and cell surface area. Regulates cardiomyocyte function by phosphorylating cardiac troponin T (TNNT2/CTNT), which induces significant reduction in actomyosin ATPase activity, myofilament calcium sensitivity and myocardial contractility. In angiogenesis, is required for full endothelial cell migration, adhesion to vitronectin (VTN), and vascular endothelial growth factor A (VEGFA)-dependent regulation of kinase activation and vascular tube formation. Involved in the stabilization of VEGFA mRNA at post-transcriptional level and mediates VEGFA-induced cell proliferation. In the regulation of calcium-induced platelet aggregation, mediates signals from the CD36/GP4 receptor for granule release, and activates the integrin heterodimer ITGA2B-ITGB3 through the RAP1GAP pathway for adhesion. During response to lipopolysaccharides (LPS), may regulate selective LPS-induced macrophage functions involved in host defense and inflammation. But in some inflammatory responses, may negatively regulate NF-kappa-B-induced genes, through IL1A-dependent induction of NF-kappa-B inhibitor alpha (NFKBIA/IKBA). Upon stimulation with 12-O-tetradecanoylphorbol-13-acetate (TPA), phosphorylates EIF4G1, which modulates EIF4G1 binding to MKNK1 and may be involved in the regulation of EIF4E phosphorylation. Phosphorylates KIT, leading to inhibition of KIT activity. Phosphorylates ATF2 which promotes cooperation between ATF2 and JUN, activating transcription.
Protein kinase C beta type (PRKCB, UniProt P05771), EC 2.7.11.13. Calcium-activated and phospholipid-dependent serine/threonine-protein kinase involved in various processes such as regulation of the B-cell receptor (BCR) signalosome, apoptosis and transcription regulation. Plays a key role in B-cell activation and function by regulating BCR-induced NF-kappa-B activation and B-cell suvival. Required for recruitment and activation of the IKK kinase to lipid rafts and mediates phosphorylation of CARD11/CARMA1 at 'Ser-559', 'Ser-644' and 'Ser- 652', leading to activate the NF-kappa-B signaling. Involved in apoptosis following oxidative damage:in case of oxidative conditions, specifically phosphorylates 'Ser-36' of isoform p66Shc of SHC1, leading to mitochondrial accumulation of p66Shc, where p66Shc acts as a reactive oxygen species producer. Acts as a coactivator of androgen receptor (ANDR)-dependent transcription, by being recruited to ANDR target genes and specifically mediating phosphorylation of 'Thr-6' of histone H3 (H3T6ph), a specific tag for epigenetic transcriptional activation that prevents demethylation of histone H3 'Lys-4' (H3K4me) by LSD1/KDM1A. Also involved in triglyceride homeostasis. Serves as the receptor for phorbol esters, a class of tumor promoters